# DOC2B
Organism: Homo sapiens
Identifier: Q14184
Protein name: Double C2-like domain-containing protein beta

Regulation collected from pathway and interaction resources:
PRKCI (Protein kinase C iota type) acts on DOC2B [PhosphoSite; PMID 30369065]
Phosphorylation at Ser34 by PRKCI [PhosphoSite]
Binding partners, no direction known: UNC13B [HINT, HPRD; PMID 10488064, 33961781, 9195900]

Intercellular roles and location: intracellular, plasma membrane